Reactions and enzymes of one metabolic pathway
1. ATP + glycine + 2-[(2R,5R,6R)-2-hydroxy-5,6-dimethyl-4-methylideneoxan-2-yl]acetyl-[PedI polyketide synthase] + holo [PedF polyketide synthase] = 2-{2-[(2R,5R,6R)-2-hydroxy-5,6-dimethyl-4-methylideneoxan-2-yl]acetamido}acetyl-[PedF polyketide synthase] + holo [PedI polyketide synthase] + AMP + diphosphate + H+
   enzyme: no enzyme assigned
   note: natural substrates, generic, polymer, protein
   ids: MetaCyc RXN-20486
2. malonyl-[PedD acyl-carrier protein] + S-adenosyl-L-methionine + 2-{2-[(2R,5R,6R)-2-hydroxy-5,6-dimethyl-4-methylideneoxan-2-yl]acetamido}acetyl-[PedF polyketide synthase] + NADPH + H+ = (2E,5R,7S)-5,7-dihydroxy-8-{2-[(2R,5R,6R)-2-hydroxy-5,6-dimethyl-4-methylideneoxan-2-yl]acetamido}-4,4-dimethyloct-2-enoyl-[PedF polyketide synthase] + holo [PedD acyl-carrier protein] + CO2 + S-adenosyl-L-homocysteine + H2O + NADP+
   enzyme: no enzyme assigned
   note: natural substrates, generic, polymer, protein
   ids: MetaCyc RXN-20487
3. S-adenosyl-L-methionine + pseudopederin = S-adenosyl-L-homocysteine + pederin + H+
   enzyme: no enzyme assigned
   note: natural substrates
   ids: MetaCyc RXN-20492
4. acetyl-CoA + malonyl-[PedD acyl-carrier protein] + holo [PedI polyketide synthase] + S-adenosyl-L-methionine + NADPH + H+ = (4S,5R)-5-hydroxy-4-methyl-3-oxohexanoyl-[PedI polyketide synthase] + coenzyme A + holo [PedD acyl-carrier protein] + CO2 + S-adenosyl-L-homocysteine + NADP+
   enzyme: no enzyme assigned
   note: natural substrates, generic, polymer, protein
   ids: MetaCyc RXN-20493
5. (3S)-3-hydroxy-4-[(4R,6S)-4-hydroxy-6-({2-[(2R,5R,6R)-2-hydroxy-5,6-dimethyl-4-methylideneoxan-2-yl]acetamido}methyl)-3,3-dimethyloxan-2-yl]butanoyl-[PedF polyketide synthase] + dioxygen + NADPH + H+ = holo [PedF polyketide synthase] + pederin precursor + CO2 + NADP+
   enzyme:  (EC 1.14.13)
   note: natural substrates, generic, polymer, protein
   ids: MetaCyc RXN-20489
6. malonyl-CoA + holo [PedD acyl-carrier protein] = coenzyme A + malonyl-[PedD acyl-carrier protein]
   enzyme: [acyl-carrier-protein] S-malonyltransferase (EC 2.3.1.39) [Homo sapiens MCAT, FASN; Mus musculus Mcat, Fasn; Saccharomyces cerevisiae S288C MCT1, FAS1; Escherichia coli K-12 fabD; Bacillus subtilis subsp. subtilis str. 168 fabD, pksC, pksE]
   note: natural substrates, generic, protein
   ids: MetaCyc RXN-20490
7. malonyl-CoA + holo [PedN acyl-carrier protein] = coenzyme A + malonyl[PedN acyl-carrier protein]
   enzyme: [acyl-carrier-protein] S-malonyltransferase (EC 2.3.1.39) [Homo sapiens MCAT, FASN; Mus musculus Mcat, Fasn; Saccharomyces cerevisiae S288C MCT1, FAS1; Escherichia coli K-12 fabD; Bacillus subtilis subsp. subtilis str. 168 fabD, pksC, pksE]
   note: natural substrates, generic, protein
   ids: MetaCyc RXN-20498
8. malonyl-[PedD acyl-carrier protein] + (2E,5R,7S)-5,7-dihydroxy-8-{2-[(2R,5R,6R)-2-hydroxy-5,6-dimethyl-4-methylideneoxan-2-yl]acetamido}-4,4-dimethyloct-2-enoyl-[PedF polyketide synthase] + NADPH + H+ = (3S)-3-hydroxy-4-[(4R,6S)-4-hydroxy-6-({2-[(2R,5R,6R)-2-hydroxy-5,6-dimethyl-4-methylideneoxan-2-yl]acetamido}methyl)-3,3-dimethyloxan-2-yl]butanoyl-[PedF polyketide synthase] + holo [PedD acyl-carrier protein] + CO2 + NADP+
   enzyme: no enzyme assigned
   note: natural substrates, generic, polymer, protein
   ids: MetaCyc RXN-20488
9. (4S,5R)-5-hydroxy-4-methyl-3-oxohexanoyl-[PedI polyketide synthase] + acetyl-[PedN acyl-carrier protein] + H2O = 3-hydroxy-3-[(2S,3R)-3-hydroxybutan-2-yl]pentanedioyl-[PedI polyketide synthase] + holo [PedD acyl-carrier protein] + H+
   enzyme: no enzyme assigned
   note: natural substrates, generic, polymer, protein
   ids: MetaCyc RXN-20494
10. pederin precursor = pseudopederin
   enzyme: no enzyme assigned
   note: This reaction describes the action of several enzymes, catalyzing two hydroxylation events and three methylations. Since the order in which these modifications occur, as well as the type of hydroxylation reactions involved, are still not known, this modification is present as a single undefined process.; natural substrates
   ids: MetaCyc RXN-20491
11. (4R,5R)-5-hydroxy-4-methyl-3-methylidenehexanoyl-[PedI polyketide synthase] + malonyl-[PedD acyl-carrier protein] + H+ = 2-[(2R,5R,6R)-2-hydroxy-5,6-dimethyl-4-methylideneoxan-2-yl]acetyl-[PedI polyketide synthase] + holo [PedD acyl-carrier protein] + CO2
   enzyme:  (EC 2.3.1)
   note: natural substrates, generic, polymer, protein
   ids: MetaCyc RXN-20485
12. malonyl[PedN acyl-carrier protein] + H+ = acetyl-[PedN acyl-carrier protein] + CO2
   enzyme:  (EC 4.1.1.M15)
   note: natural substrates, generic, protein
   ids: MetaCyc RXN-20499
13. 3-hydroxy-3-[(2S,3R)-3-hydroxybutan-2-yl]pentanedioyl-[PedI polyketide synthase] = (2E)-3-[(2R,3R)-3-hydroxybutan-2-yl]pent-2-enedioyl-[PedI polyketide synthase] + H2O
   enzyme:  (EC 4.2.1.M29)
   note: natural substrates, generic, polymer, protein
   ids: MetaCyc RXN-20500
14. (2E)-3-[(2R,3R)-3-hydroxybutan-2-yl]pent-2-enedioyl-[PedI polyketide synthase] + H+ = (4R,5R)-5-hydroxy-4-methyl-3-methylidenehexanoyl-[PedI polyketide synthase] + CO2
   enzyme: no enzyme assigned
   note: natural substrates, generic, polymer, protein
   ids: MetaCyc RXN-20495
Gene names in square brackets are Swiss-Prot proteins with that EC number.

Pathway: pederin biosynthesis (MetaCyc pathway; reactions matched in BKMS-react)